Pathway figure: Inhibition of mTOR by apigenin in UVB-irradiated keratinocytes: A new implication of skin cancer prevention
Paper: Inhibition of mTOR by apigenin in UVB-irradiated keratinocytes: A new implication of skin cancer prevention. Bryan B. Bridgeman, et al. Cell Signal. ;28(5):460-468. PMC4788564, Fig. 7

Caption: UVB activates mTOR pathway through PI3K/Akt signaling, while apigenin inhibits UVB-induced mTOR activation mainly by AMPK, further induces autophagy and suppresses cell proliferation.
